EC 2.6.1.21: D-amino-acid transaminase

Other names: D-alanine aminotransferase; D-alanine-D-glutamate transaminase; D-alanine transaminase; D-amino acid aminotransferase; D-amino acid transaminase; D-aspartate aminotransferase; D-aspartate transaminase; D-aspartic aminotransferase
Class: Transferases (EC 2.-.-.-) > Transferring nitrogenous groups (EC 2.6.-.-) > Transaminases (EC 2.6.1.-)
Reaction catalysed:
- D-alanine + 2-oxoglutarate = D-glutamate + pyruvate
Rhea reactions: D-alanine + 2-oxoglutarate = D-glutamate + pyruvate (RHEA:15869)
Comments:
- The enzyme from thermophilic Bacillus species acts on many D-amino acids with D-alanine and D-2-aminobutyrate as the best amino donors.
- It can similarly use any of several 2-oxo acids as amino acceptor, with 2-oxoglutarate and 2-oxobutyrate among the best.
- The enzyme from some other sources has a broader specificity.
- Formerly EC 2.6.1.10.
Cofactors recorded on its proteins: pyridoxal 5'-phosphate (19)
Pathways recorded on its proteins:
- Cofactor biosynthesis; tetrahydrofolate biosynthesis; 4-aminobenzoate from chorismate (2)
- Cell wall biogenesis; peptidoglycan biosynthesis (1)

Swiss-Prot proteins (19 in 19 organisms):
- Arabidopsis thaliana (Mouse-ear cress): DAAT (Q8L493)
- Bacillus licheniformis: dat (P54692)
- Bacillus sp. (strain YM-1): dat (P19938)
- Bacillus subtilis (strain 168): dat (O07597)
- Listeria innocua serovar 6a (strain ATCC BAA-680 / CLIP 11262): dat (Q92B90)
- Listeria monocytogenes serotype 1/2a (strain 10403S): dat (G2JZ74)
- Listeria monocytogenes serotype 4b (strain F2365): dat (Q71Z49)
- Listeria monocytogenes serovar 1/2a (strain ATCC BAA-679 / EGD-e): dat (P0DJL9)
- Lysinibacillus sphaericus (Bacillus sphaericus): dat (P54693)
- Mycobacterium tuberculosis (strain ATCC 25618 / H37Rv): Rv0812 (Q79FW0)
- Staphylococcus aureus (strain COL): dat (Q5HF24)
- Staphylococcus aureus (strain MRSA252): dat (Q6GFV1)
- Staphylococcus aureus (strain MSSA476): dat (Q6G8H7)
- Staphylococcus aureus (strain MW2): dat (Q8NW24)
- Staphylococcus aureus (strain Mu50 / ATCC 700699): dat (P63511)
- Staphylococcus aureus (strain N315): dat (P99090)
- Staphylococcus epidermidis (strain ATCC 12228 / FDA PCI 1200): dat (Q8CS41)
- Staphylococcus epidermidis (strain ATCC 35984 / DSM 28319 / BCRC 17069 / CCUG 31568 / BM 3577 / RP62A): dat (Q5HNG0)
- Staphylococcus haemolyticus: dat (P54694)
